Pathway: selenocysteinyl-tRNA(Sec) biosynthesis
Organism: Staphylococcus carnosus (strain TM300)

Class: Aminoacyl-tRNA biosynthesis

Sub-pathway: L-seryl-tRNA(Sec) from L-serine and tRNA(Sec)
Step 1 of 1: Serine--tRNA ligase, gene serS (Sca_2465), UniProt B9DPW5, EC 6.1.1.11
  tRNA(Ser) + L-serine + ATP = L-seryl-tRNA(Ser) + AMP + diphosphate + H(+) [RHEA:12292]
  tRNA(Sec) + L-serine + ATP = L-seryl-tRNA(Sec) + AMP + diphosphate + H(+) [RHEA:42580]
  Location: Cytoplasm
  Evidence for the pathway: by sequence model
